Pathway figure: Emerging Role of Pericyte-Derived Extracellular Vesicles in Vascular and Neurological Health
Paper: The Emerging Role of Pericyte-Derived Extracellular Vesicles in Vascular and Neurological Health. Kushal Sharma, et al. Cells. 2022 Oct;11(19):3108. PMC9563036, F3
Automatic matches of the figure's words to Homo sapiens gene names (unchecked): MIR27B, IQGAP1, RAC1, CDH5

Caption: Postulated mechanisms of PC-EVs in the BBB. In response to PDGF-BB, PC-EVs release VEGF to recipient endothelial cells (ECs). VEGF-A inhibits the expression of tight junction proteins such as Ocln and Cln5 through an eNOS signaling pathway, inducing vascular leakage. EVs contain various miRNAs that regulate BBB integrity when transferred to ECs. Among them, miR7b acts by targeting SEMA6A/D, enhancing endothelial barrier function. Hypoxia-induced PC-EV release increases Ocln and Cln5 protein expression by activating the PI3K/Akt pathway. The exact cargo of the PC-EVs has not been reported. Ang-1 released by PC-EVs act on the Tie-2 receptor and promote barrier function by enhancing Ocln gene expression. Ang-1/Tie2 targets the PI3/Akt signaling pathway to promote the expression of cellular junction protein (VE-cadherin), thereby strengthening the cellular architecture. LPS-induced secretion of inflammatory mediators (MMP9, chemokine) and adhesion molecules (ICAM, VCAM) from PCs may promote vascular leakage. PC-EV content released by stimulation with LPS has not yet been reported. The black arrow indicates identified components and mechanism of action of PC-EVs, and the magenta arrow indicates hypothesized Mechanism in PC-EVs based on identified mechanisms from other EVs. The blue arrow indicates the speculative mechanism (miRNA: an acronym for micro RNA; PCs: pericyte; EVs: extracellular vesicles; VEGF: Vascular endothelial growth factor; PI3K: phosphoinositide 3-kinase; Ocln: Occludin; Cln5: Claudin-5; ICAM: intercellular adhesion molecule 1; VCAM: Vascular cell adhesion 1; MMPs: matrix metalloproteinases; Ang-1: angiopoietin-1; BBB: Blood–brain barrier). “?” indicates the content of the PC-EVs is not identified.
